One subsystem of Koduru2022 - Lactobacillus plantarum JDM1 (BioModels MODEL2210190007), a genome-scale metabolic model of Lactiplantibacillus plantarum JDM1: 5 reactions and 4 genes.

reaction | equation | compartment | EC | gene rule | PMID
3-methylbutanal dehydrogenase (acid forming) | 3-methylbutanal + H2O + NAD+ <=> 3-methylbutanoic acid + 2 H+ + NADH | cytosol | 1.1.1.1 | - | -
isoleucine transaminase | 2-Oxoglutarate + L-Isoleucine <=> (S)-3-Methyl-2-oxopentanoate + L-Glutamate | cytosol | 2.6.1.42 | COBRAProtein413 [JDM1_RS10060] | -
leucine transaminase | 2-Oxoglutarate + L-Leucine <=> 4-Methyl-2-oxopentanoate + L-Glutamate | cytosol | 2.6.1.6 | COBRAProtein413 [JDM1_RS10060] | -
L-2-hydroxyisocaproate dehydrogenase | 4-Methyl-2-oxopentanoate + H+ + NADH <=> L-2-hydroxyisocaproate + NAD+ | cytosol | 1.1.1.1 | COBRAProtein2 [JDM1_RS05275] or COBRAProtein3 [JDM1_RS09905] or COBRAProtein1 [JDM1_RS01540] | -
valine transaminase | 2-Oxoglutarate + L-Valine <=> 3-Methyl-2-oxobutanoate + L-Glutamate | cytosol | 2.6.1.42 | COBRAProtein413 [JDM1_RS10060] | -

Genes: COBRAProtein2, COBRAProtein3, COBRAProtein1, COBRAProtein413

Subsystem: Valine, leucine and isoleucine biosynthesis